# Serine endoprotease DegS (degS, b3235, UniProt P0AEE3)

Organism: Escherichia coli K-12 MG1655
EC: 3.4.21.107
General function: proteolysis
Specific function: A site-1 protease (S1P) that cleaves the peptide bond between 'Val-148' and 'Ser-149' in RseA. Part of a regulated intramembrane proteolysis (RIP) cascade. When heat shock or other environmental stresses disrupt protein folding in the periplasm, DegS senses the accumulation of unassembled outer membrane porins (OMP) and then initiates RseA (anti sigma-E factor) degradation by cleaving its periplasmic domain, making it a substrate for subsequent cleavage by RseP. This cascade ultimately leads to the sigma-E-driven expression of a variety of factors dealing with folding stress in the periplasm and OMP assembly. Required for basal and stress-induced degradation of RseA.

## Gene Ontology
Function: cellular response to misfolded protein; integral component of external side of plasma membrane; peptidase activity; proteolysis; serine-type endopeptidase activity; serine-type peptidase activity